Cytochrome b-c1 complex subunit 6 (QCR6, YFR033C, UniProt P00127); also called Complex III subunit 6, Complex III subunit VI, Cytochrome c1 non-heme 17 kDa protein, Mitochondrial hinge protein, Ubiquinol-cytochrome c reductase complex 17 kDa protein

Organism: Saccharomyces cerevisiae S288C
Location: Mitochondrion inner membrane
General function: Coenzyme transport and metabolism
Specific function: Component of the ubiquinol-cytochrome c reductase complex (complex III or cytochrome b-c1 complex), which is part of the mitochondrial respiratory chain that generates an electrochemical potential coupled to ATP synthesis. The complex couples electron transfer from ubiquinol to cytochrome c. QCR6 may mediate formation of the complex between cytochromes c and c1

Gene Ontology:
Function: ion transmembrane transporter activity; cation transmembrane transporter activity; inorganic cation transmembrane transporter activity; monovalent inorganic cation transmembrane transporter activity; hydrogen ion transmembrane transporter activity; ubiquinol-cytochrome-c reductase activity; transporter activity; transmembrane transporter activity; substrate-specific transmembrane transporter activity
Process: generation of precursor metabolites and energy; electron transport chain; respiratory electron transport chain; mitochondrial electron transport, ubiquinol to cytochrome c; metabolic process; cellular metabolic process

References:
PMID 6329732, PMID 7670463, PMID 8686381, PMID 14562106, PMID 10873857, PMID 11880631